Text mining of the figure suggests these Homo sapiens genes: LLGL2, MARK4, NSUN6, SAV1, SKI, MST1, LATS1, MOB1A, ABL1, ABI1, ABL2, ABI2

Caption: Inactivation of the Hippo pathway induces breast cancer metastasis. The factors labeled in red are examples of proteins that inactivates the Hippo pathway and induces metastasis. PAR1 activation and the kinase MARK4 destabilize the core complex and inhibits its activity. MARK4 can increase nuclear YAP and TAZ too. The activation of HER3 by ROB1 leads to the assembly of a complex between MAYA ncLRNA, LLGL2 and the methyl transferase NSUN6 that methylates and inactivates MST1. Abl kinases can also increase nuclear TAZ. Finally, TAZ and HIF1 and reciprocally act as transcription co activators for each other. The only Hippo pathway activator shown here is SKI which binds LATS2 and MST1 and strengthen the core complex.
Paper: WW-Domain Containing Protein Roles in Breast Tumorigenesis. Abrar Jamous, et al. Front Oncol. 2018;8:580. PMC6300493, F4
Pathway figure: Inactivation of the Hippo pathway induces breast cancer metastasis
